Base Q (cpd01029) in ModelSEED biochemistry

formula C12H16N5O3, charge 1, mass 278.0; SMILES Nc1nc2[nH]cc(C[NH2+][C@H]3C=C[C@H](O)[C@@H]3O)c2c(=O)[nH]1; InChIKey WYROLENTHWJFLR-ACLDMZEESA-O

Synonyms: (1S,4S,5R)-N-[(2-amino-4-oxo-4,7-dihydro-1H-pyrrolo[2,3-d]pyrimidin-5-yl)methyl]-4,5-dihydroxycyclopent-2-en-1-aminium; 4H-pyrrolo(2,3-d)pyrimidin-4-one, 2-amino-5-((((1S,4S,5R)-4,5-dihydroxy-2-cyclopenten-1-yl)amino)methyl)-1,7-dihydro-; 7-(3,4-trans-4,5-cis-dihydroxy-1-cyclopenten-3-ylaminomethyl)-7-deazaguanine; Queuine; queuine

KEGG C01449; MetaCyc QUEUINE; ChEBI 77674

Formed in:
- H2O + Q (nucleoside) <=> Base Q + RIBOSE (rxn60483)
Consumed in:
- Base Q + tRNA guanine <=> Guanine + tRNA queuine (rxn06485, EC 2.4.2.29)
- 2 NADP + Base Q <=> 2 NADPH + 3 H+ + 7-Cyano-7-deazaguanine (rxn07436, EC 1.7.1.13)
- Base Q + Guanine34-in-tRNA-with-GUN-anticodon <=> Guanine + tRNAs-with-queuosine (rxn20660, EC 2.4.2.29)
- Base Q + 16S-rRNA-guanine-1207 <=> Guanine + tRNAs-Asp-with-queuosine (rxn42771, EC 2.4.2.29)
- Base Q + guanosine(34) in tRNA <=> Guanine + queuosine(34) in tRNA (rxn49081)
- S-Adenosyl-L-methionine + Base Q <=> L-Methionine + 2 H+ + 5'-Deoxyadenosine + 7-Aminomethyl-7-carbaguanine + 2-hydroxycyclopenta-2,4-dien-1-one (rxn57981)